Pathway figure: Zebrafish, an Outstanding Model for Biomedical Research in the Field of Melatonin and Human Diseases
Paper: The Zebrafish, an Outstanding Model for Biomedical Research in the Field of Melatonin and Human Diseases. Paula Aranda-Martínez, et al. Int J Mol Sci. 2022 Jul;23(13):7438. PMC9267299, F2

Caption: Synthesis pathway of melatonin in zebrafish. Tryptophan is uptake by the pinealocyte and hydroxylated by the enzyme tryptophan-5-hydroxylase, generating 5-hydroxytryptophan which is decarboxylated by 5-hydroxytryptophan decarboxylase yielding serotonin. Serotonin is acetylated by AANAT1 or 2, originating N-acetylserotonin. Finally, serotonin is methylated by ASMT1 or 2 producing melatonin.
